Molybdopterin biosynthesis in Halobacterium salinarum (strain ATCC 700922 / JCM 11081 / NRC-1) (Halobacterium halobium)

Class: Cofactor biosynthesis

Member: Probable GTP 3',8-cyclase, gene moaA (VNG_0085G), UniProt Q9HST4, EC 4.1.99.22
  GTP + AH2 + S-adenosyl-L-methionine = (8S)-3',8-cyclo-7,8-dihydroguanosine 5'-triphosphate + 5'-deoxyadenosine + L-methionine + A + H(+) [RHEA:49576]
  Cofactors: [4Fe-4S] cluster
  Evidence for the pathway: by sequence model
Member: Probable cyclic pyranopterin monophosphate synthase, gene moaC (VNG_1273G), UniProt Q9HQ89, EC 4.6.1.17
  (8S)-3',8-cyclo-7,8-dihydroguanosine 5'-triphosphate = cyclic pyranopterin phosphate + diphosphate [RHEA:49580]
  Function: Catalyzes the conversion of (8S)-3',8-cyclo-7,8-dihydroguanosine 5'-triphosphate to cyclic pyranopterin monophosphate (cPMP).
  Evidence for the pathway: by sequence model
